Ligand: LTD4
Type: metabolite

Targets:
- CysLT1 receptor [CYSLTR1] (agonist, full agonist; pEC50 9.4; human; pigment dispersion in X. laevis melanophores; PMID 10391245)
- CysLT1 receptor [CYSLTR1] (agonist, full agonist; pEC50 8.5; human; Ca2+ mobilisation assay in U937 cells; PMID 14518564)
- CysLT1 receptor [CYSLTR1] (agonist, full agonist; pEC50 7.3-9.2; human; Ca2+ mobilisation assay in COS-7 or HEK-293 cells; PMID 10391245, 10462554, 10913337, 11093801, 21753081, 17558309)
- CysLT1 receptor [CYSLTR1] (agonist, full agonist; pEC50 8.5; human; Ca2+ activated chloride conductance in X. laevis oocytes; PMID 10391245)
- CysLT1 receptor [CYSLTR1] (agonist, full agonist; pIC50 8.1; human; against [3H]LTD4 in HEK-293 cells; PMID 10462554)
- CysLT2 receptor [CYSLTR2] (agonist, full agonist; pIC50 7.2; human; against [3H]LTC4 in COS-1 cells; PMID 10913337)
- CysLT2 receptor [CYSLTR2] (agonist, full agonist; pEC50 7.5; human; β-arrestin assay in C2C12; PMID 21078884)
- CysLT2 receptor [CYSLTR2] (agonist, full agonist; pEC50 7.4; human; Ca2+ mobilization assay in HUVEC; PMID 21753081)
- CysLT2 receptor [CYSLTR2] (agonist, full agonist; pIC50 8.2; human; against [3H]LTD4 in HEK-293 cells; PMID 11093801)
- CysLT2 receptor [CYSLTR2] (agonist, full agonist; pEC50 6.8-7.0; human; aequorin-based Ca2+ assay in HEK-293 cells; PMID 10851239, 21078884)
- CysLT2 receptor [CYSLTR2] (agonist, full agonist; pEC50 8.0-8.6; human; Ca2+ mobolisation assay in HEK-293 cells; PMID 10913337, 11093801, 21753081)
- CysLT2 receptor [CYSLTR2] (agonist, full agonist; pKi 7.3-8.1; human; Ki1 and Ki2 against [3H]LTC4 in human lung parenchyma; PMID 9547367)
- FPR2 [FPR2] (agonist; human)
- GPR17 [Gpr17] (agonist; pEC50 9.2; mouse; PMID 18974869)
- GPR17 [GPR17] (agonist; pEC50 8.1-8.4; human; PMID 16990797)